Pathway figure: Short-chain fatty acids from beneficial microbiota modulate inflammatory pathways to prevent mastitis
Paper: Targeting the Gut–Mammary Axis for Understanding Mastitis Pathogenesis and Therapeutic Strategies. Yan Li, et al. Vet Sci. 2025 Nov;12(11). PMC12656805, F3
Possible Homo sapiens genes, matched automatically to the figure's text: TLR2, TLR4, MYD88, IRAK4, IRAK1, TRAF6

Caption: Short-chain fatty acids from beneficial microbiota modulate inflammatory pathways to prevent mastitis. This diagram illustrates how beneficial microbiota species (Bifidobacterium, Parasutterella, Lactobacillus acidophilus, Lactococcus piscium, Garcionitricum multicarbonum, Lactococcus raffinolactis, and Lactobacillus spp.) produce short-chain fatty acids (propionate-blue dots, butyrate-red dots, lactic acid-yellow dots) that modulate immune signaling pathways. These SCFAs interact with toll-like receptors (TLR2/TLR4) at the cell membrane (pink dotted line), triggering cytoplasmic signaling cascades involving MyD88, TRIF, and other intermediates that regulate nuclear transcription factors (NF-κB, IRF) to suppress inflammatory cytokine activation, ultimately preventing mastitis in mammary tissue
